A biosynthetic gene cluster
Organism: Streptomyces sp. (NCBI taxon 1931)
Biosynthetic class: PKS
Locus: L34880.1
Annotation: completeness unknown, quality questionable.

Genes, in cluster order
- dauE (AAA87614.1): aklaviketone reductase
- dauA (AAA87615.1): cyclase/dehydrase. predicted role: biosynthetic, additional; domain order Polyketide_cyc2 - Polyketide_cyc2
- dauB (AAA87616.1): polyketide reductase. predicted role: biosynthetic, additional; domain order PKS_KR
- AAA87617.1: oxygenase
- AAA87618.1: polyketide synthase. predicted role: biosynthetic; domain order PKS_KS(Iterative-KS)
- AAA87619.1: polyketide synthase. predicted role: biosynthetic; domain order PKS_KS(Iterative-KS)
- AAA87620.1. predicted role: biosynthetic; domains ksIII
- AAA87621.1: acyltransferase. predicted role: biosynthetic, additional; domain order PKS_AT
- dauC (AAA87622.1): aklanonic acid methyltransferase. predicted role: biosynthetic, additional; domains PCMT

References: PMID 7928998

This cluster makes daunorubicin (MIBiG BGC0000217).

Compounds
- daunorubicin: C27H29NO10, 527.1791 Da; SMILES C[C@H]1[C@H]([C@H](C[C@@H](O1)O[C@H]2C[C@@](CC3=C(C4=C(C(=C23)O)C(=O)C5=C(C4=O)C=CC=C5OC)O)(C(=O)C)O)N)O; bioactivity: cytotoxic; database ids pubchem:30323